ITGAM: pathway-derived functional interactions
Reactome functional interaction network. Organism: Homo sapiens.

ITGAM acts on [activation, same complex, shared input] PLG.
ITGAM acts on [activation] NFKB1, RAP1A, RAP1B, RHOA.
ITGAM acts on [catalysis, same complex] FYN.
ITGAM is acted on by [activation] MST1, MST1R.
ITGAM is acted on by [catalysis, same complex, shared input] PTK2, PTK2B.
ITGAM is acted on by [expression control] SP1, SPI1.
ITGAM is functionally linked, without direction, to [same complex, shared input] ACTB, ACTBL2, ACTG1, ACTN1, ACTN2, ACTN4, AGER, APOB, C3, CAV1, CCN1, CCN2, CD14, CD40LG, COL10A1, COL11A1, COL11A2, COL12A1, COL13A1, COL14A1, COL15A1, COL16A1, COL17A1, COL1A1, COL1A2, COL20A1, COL27A1, COL2A1, COL3A1, COL4A1, COL4A2, COL4A3, COL4A4, COL4A5, COL4A6, COL5A1, COL5A2, COL5A3, COL6A1, COL6A2, COL6A3, COL8A1, COL8A2, COL9A1, COL9A2, COL9A3, F10, FCGR2A, FGA, FGB, FGG, FLNA, FLNB, FN1, GP1BA, HCK, HMGB1, ICAM1, ICAM2, ICAM4, JAM3, KNG1, LAMA1, LAMA2, LAMA3, LAMA4, LAMA5, LAMB1, LAMB2, LAMB3, LAMB4, LAMC1, LAMC2, LAMC3, LPA, LRP1, MMP2, MMP9, NTN4, PLAT, PLAU, PLAUR, PROC, SELP, SELPLG, SPON2, TGFBI, THY1, TLN1, VCL.
ITGAM is functionally linked, without direction, to [same complex] ITGB1, ITGB2, ITGB4, ITGB5, ITGB6, ITGB7, ITGB8, ITGBL1.
ITGAM is functionally linked, without direction, to [shared input] JAM2, LIMS1, PARVA, PARVB.